# C1b-C1b:N1b+*-*+O1a:N1b-N1b
KEGG reaction class RC01286 (atom-type changes at the reaction centre, the different atoms and the matched atoms)

Substrate-product pairs
* Methylenediurea / N-(Hydroxymethyl)urea

Reactions
* Methylenediurea + 2 H2O <=> N-(Hydroxymethyl)urea + CO2 + 2 Ammonia (R05169)
